MNXR202516: reaction in the MetaNetX namespace

Reaction: reduced [NADPH--hemoprotein reductase] (MNXM1090405) + dodecan-1-ol (MNXM11431) + O2 (MNXM735438) = oxidized [NADPH--hemoprotein reductase] (MNXM1090406) + 1,6-dodecanediol (MNXM1379550) + H2O (WATER)
Not balanced or not checked.

The same reaction in each source database:
- Rhea 76779: dodecan-1-ol + reduced [NADPH--hemoprotein reductase] + O2 = 1,6-dodecanediol + oxidized [NADPH--hemoprotein reductase] + H2O + H(+)
